Functional roles, each with the reactions it catalyses.

Teichoic acid export ATP-binding protein TagH (EC 3.6.3.40)
  rxn10194: Prenol-45n teichoic acid + Peptidoglycan polymer (n-1 subunits) <=> H+ + Undecaprenylphosphate + glycerol teichoic acid (n=45), linked, unsubstituted
  rxn10195: Prenol-45n teichoic acid-glucose substituted + Peptidoglycan polymer (n-1 subunits) <=> H+ + Undecaprenylphosphate + glycerol teichoic acid (n=45), linked, glucose substituted
  rxn10196: Prenol-45n teichoic acid-alanine substituted + Peptidoglycan polymer (n-1 subunits) <=> H+ + Undecaprenylphosphate + glycerol teichoic acid (n=45), linked, D-ala substituted
Teichoic acid translocation permease protein TagG
  rxn10194: Prenol-45n teichoic acid + Peptidoglycan polymer (n-1 subunits) <=> H+ + Undecaprenylphosphate + glycerol teichoic acid (n=45), linked, unsubstituted
  rxn10195: Prenol-45n teichoic acid-glucose substituted + Peptidoglycan polymer (n-1 subunits) <=> H+ + Undecaprenylphosphate + glycerol teichoic acid (n=45), linked, glucose substituted
  rxn10196: Prenol-45n teichoic acid-alanine substituted + Peptidoglycan polymer (n-1 subunits) <=> H+ + Undecaprenylphosphate + glycerol teichoic acid (n=45), linked, D-ala substituted

These steps belong to the SEED subsystem CBSS-176280.1.peg.1561.
Class: Clustering-based subsystems